A drug group

[Class]
* Antineoplastic

Name of this drug group: Isocitrate dehydrogenase inhibitor
KEGG drug group DG03328

[Members]
* Enasidenib
* D10901  Enasidenib (USAN/INN)
* D11044  Enasidenib mesylate (USAN)  <US>
* D11090  Ivosidenib (JAN/USAN/INN)  <JP/US>
* D12483  Olutasidenib (JAN/USAN/INN)  <US>
* Vorasidenib
* D11834  Vorasidenib (USAN/INN)
* D11835  Vorasidenib citrate (USAN); Vorasidenib citric acid hydrate (JAN)  <JP/US>
* Crelosidenib
* D12708  Crelosidenib (USAN)
* D12717  Crelosidenib gentisate (USAN)

[Comment]
* ATC code: L01XM
